Organism: Homo sapiens

Regulation collected from pathway and interaction resources:
GATA1 (Erythroid transcription factor) represses transcription of [this gene product] [DoRothEA-A, ExTRI, HTRI, HTRIdb, NTNU.Curated, SIGNOR, TRRUST, DoRothEA confidence A; PMID 12567445, 12609092, 1379347, 16200778, 1688723, 18443038, 19114560, 19447160, 20395365, 21220744, 21609963, 2336386, 24245781, 2474800, 2734104, 8262042, 8445949]
BCL11A (BCL11 transcription factor A) represses transcription of [this gene product] [ExTRI, GEREDB, GOA, Pavlidis2021, SIGNOR; PMID 19657335, 20395365, 20712774, 23576758, 29606353]
POU2F1 (POU domain, class 2, transcription factor 1) represses transcription of [this gene product] [DoRothEA-A, ExTRI, GEREDB, HTRI, HTRIdb, NTNU.Curated, TRRUST, DoRothEA confidence A; PMID 10721715, 19327156, 2007132, 2336386, 2474800]
CREB1 (Cyclic AMP-responsive element-binding protein 1) induces transcription of [this gene product] [ExTRI, NTNU.Curated; PMID 19861239, 22469229]
KLF11 (Krueppel-like factor 11) induces transcription of [this gene product] [ExTRI, GEREDB, SIGNOR; PMID 10207080, 17131378]
NFE2 (Transcription factor NF-E2 45 kDa subunit) induces transcription of [this gene product] [ExTRI, NTNU.Curated, SIGNOR; PMID 16287851, 21609963]
STAT3 (Signal transducer and activator of transcription 3) represses transcription of [this gene product] [ExTRI, NTNU.Curated; PMID 11856732, 19447160]
TAL1 (T-cell acute lymphocytic leukemia protein 1) induces transcription of [this gene product] [ExTRI, NTNU.Curated; PMID 10828043, 24470145]
CHD4 (ATP-dependent chromatin remodeler CHD4) represses transcription of [this gene product] [GOA; PMID 33859416]
HOXB6 (Homeobox protein Hox-B6) represses transcription of [this gene product] [SIGNOR; PMID 15269212]
IKZF1 (DNA-binding protein Ikaros) represses transcription of [this gene product] [ExTRI, GEREDB, NTNU.Curated; PMID 19114560]
KLF3 (Krueppel-like factor 3) induces transcription of [this gene product] [TRRUST, DoRothEA confidence D; PMID 12621553]
SATB2 (DNA-binding protein SATB2) induces transcription of [this gene product] [ExTRI, GOA; PMID 22825848]
SOX6 (Transcription factor SOX-6) represses transcription of [this gene product] [ExTRI, NTNU.Curated, SIGNOR; PMID 20395365]
ZNF410 (Zinc finger protein 410) represses transcription of [this gene product] [GOA; PMID 33301730]

Intercellular roles and location: intracellular

Target: HBG1
Identifier: P69891
Protein name: Hemoglobin subunit gamma-1